GABARAPL1 suppresses metastasis by counteracting PI3K/Akt pathway in prostate cancer
GABARAPL1 suppresses metastasis by counteracting PI3K/Akt pathway in prostate cancer. Wei Su, et al. Oncotarget. 2017 Jan 17;8(3):4449-4459. PMC5354845, Figure 5

Activated Akt directly phosphorylates FOXOs and leads to their inactivation, which subsequently inhibits the expression of their target gene GABARAPL1 and results in enhanced CaP invasion and metastasis.

Text mining of the figure suggests these Homo sapiens genes: DYNLL1, AKT1, GABARAPL1, AKT2, AKT3
